MNXR201600: reaction in the MetaNetX namespace

Reaction: CO2 (MNXM13) + 5-aminoethyl-dUMP in DNA (MNXM1563364) = 5-C(alpha)-glycyl-dTMP in DNA (MNXM1563363)
Not balanced or not checked.
Compounds:
- CO2 (MNXM13; chebi:16526), CO2, charge 0, SMILES O=C=O
- 5-aminoethyl-dUMP in DNA (MNXM1563364; rheaG:18043)
- 5-C(alpha)-glycyl-dTMP in DNA (MNXM1563363; rheaG:18042)

The same reaction in each source database:
- Rhea 71555: 5-C(alpha)-glycyl-dTMP in DNA + H(+) = 5-aminoethyl-dUMP in DNA + CO2
